Possible Homo sapiens genes, matched automatically to the figure's text: TLR4, TLR1, TLR6, IRF3, IRF7, TLR2, MYD88, IFIH1, IFITM1, IFNAR1, IFNAR2, STAT1, STAT2, IRF9, PLSCR1

Caption: Hypothesis of possible ISG regulation pathway based on our analyses and findings in SLE and LN patients. Various pathogens could infect human cells through the TLR family, such as TLR1, TLR2, TLR4, and TLR6, and activate interferon regulatory factors, such as IRF3 and IRF7, which are expressed in PBMCs of SLE patients. IRF3 and IRF7 may positively regulate expression of interferon and ISGs. Production of interferon α may combine with interferon receptors and further promote the expression of ISGs and other positive ISG regulation transcription factors, like PLSCR1.
Paper: Expression characteristics of interferon-stimulated genes and possible regulatory mechanisms in lupus patients using transcriptomics analyses. Yiyao Deng, et al. EBioMedicine. 2021 Aug;70:103477. PMC8318865, F7
Pathway figure: Expression characteristics of interferon-stimulated genes and possible regulatory mechanisms in lupus patients using transcriptomics analyses
